Enzyme: decaprenylphosphoryl-5-phosphoribose phosphatase
EC 3.1.3.111
Class: Hydrolases > Acting on ester bonds > Phosphoric-monoester hydrolases
Systematic name: trans,octacis-decaprenylphospho-beta-D-ribofuranose 5-phosphate phosphohydrolase
Also called: Rv3807c (gene name)

Reaction:
trans,octacis-decaprenylphospho-beta-D-ribofuranose 5-phosphate + H2O = trans,octacis-decaprenylphospho-beta-D-ribofuranose + phosphate

Reactions in KEGG:
trans,octacis-Decaprenylphospho-beta-D-ribofuranose 5-phosphate + H2O <=> trans,octacis-Decaprenylphospho-beta-D-ribofuranose + Orthophosphate (R13371)

Substrates:
trans,octacis-decaprenylphospho-beta-D-ribofuranose 5-phosphate; H2O

Products:
trans,octacis-decaprenylphospho-beta-D-ribofuranose; phosphate

Comment:
The enzyme, studied from mycobacteria, in involved in the biosynthesis of trans,octacis-decaprenylphospho-beta-D-arabinofuranose, which serves in those organisms as the arabinofuranose donor for the biosynthesis of the cell wall polymers arabinogalactan and lipoarabinomannan.

Orthologs:
decaprenylphosphoryl-5-phosphoribose phosphatase (K27842)

History:
EC 3.1.3.111 created 2024

References:
Wolucka BA. Biosynthesis of D-arabinose in mycobacteria - a novel bacterial pathway with implications for antimycobacterial therapy. FEBS J 275:2691-711 (2008) PMID:18422659
Jiang T et al. Functional identification of MSMEG_6402 protein from Mycobacterium smegmatis in decaprenylphosphoryl-D-arabinose biosynthesis. Microb Pathog 76:44-50 (2014) PMID:25223716
